Regulated entity: CDK8
Type: protein
Organism: Homo sapiens
Identifier: P49336
Protein name: Cyclin-dependent kinase 8

Curated causal relations that act on it:
- MAML1 (Mastermind-like protein 1) up-regulates CDK8 by binding.
  Evidence (PMID 15546612; Homo sapiens): Mastermind recruits cycc:cdk8 to phosphorylate the notch icd and coordinate activation with turnover
- MAML1 (Mastermind-like protein 1) up-regulates CDK8 by relocalization.
  Evidence (PMID 15546612; Homo sapiens): Cycc:cdk8 and cyct1:cdk9/p-tefb are recruited with notch and associated coactivators (mam, skip) to the hes1 promoter in signaling cells.